Regulon: T-box(Phe) regulon
Species: Streptococcus mitis B6
Database: RegPrecise 3
Biological process: Amino acid metabolism
Effector: Phe-tRNA
Regulator family: RF00230
Regulog: T-box(Phe) - Streptococcaceae
Regulator type: RNA regulatory element
Size: 3 genes in 1 operons
Method: comparative genomics reconstruction; positions are relative to the first gene's start codon

Regulated operons:
Operon pheS-paiA-pheT
  Element: AGGAATCCGCAAGAC... at -139 (score 58.5)
  pheS (smi_1803): Phenylalanyl-tRNA synthetase alpha chain (EC 6.1.1.20)
  paiA (smi_1802): acetyltransferase, GNAT family
  pheT (smi_1801): Phenylalanyl-tRNA synthetase beta chain (EC 6.1.1.20)
